A drug group

## Class
* Antibacterial
* DG01551  Macrolide antibiotic
* DG01876  16-Membered ring macrolide antibiotic

The drug group described above: Tylvalosin
KEGG drug group DG02442

## Members
* D10032  Tylvalosin (USAN/INN)
* D10034  Tylvalosin tartrate (USAN)
